# S20928
Type: synthetic organic

Targets:
- MT1 receptor [MTNR1A] (antagonist; pKi 6.4-6.9; human; PMID 12764576)
- MT2 receptor [MTNR1B] (antagonist; pKi 7.1-7.2; human; PMID 12764576)